Pathway figure: Mitochondrial involvement in fibromyalgia syndrome
Paper: Mitochondrial Dysfunction in Skeletal Muscle of a Fibromyalgia Model: The Potential Benefits of Melatonin. Gaia Favero, et al. Int J Mol Sci. 2019 Feb;20(3):765. PMC6386947, F4

Caption: Mitochondrial involvement in fibromyalgia syndrome. A schematic diagram representing the important role of mitochondria in normal and in FMS underlining the biosynthetic pathway mediated by PGC-1α. The decrease of PGC-1α expression induces downregulation of Mfn2 that, in turn, determined a decrease of CoQ10 expression in the inner of mitochondrial membrane. In mitochondria CoQ10 is a part of electron transport chain among several complexes likely to cytochrome C on the complex IV. It is also depicted the potential beneficial effects of melatonin in RIM rats and so, its role in the maintenance of health. Mfn2 = mitofusin2; PGC-1α = peroxisome proliferator-activated receptor gamma coactivator 1-alpha; ROS = reactive oxygen species; CoQ10 = coenzyme Q10; Cyt c = cytochrome complex; RIM rats = reserpine-induced myalgic rats; F0 = “Fraction 0” of the ATPase; it is a proton pore that is embedded in the mitochondrial membrane; F1 = “Fraction 1” of the ATPase; it is the portion responsible for hydrolyzing ATP; ADP = adenosine diphosphate; Pi= inorganic phosphate; ATP = adenosine triphosphate.
